Roquefortine L
KEGG compound C22170

Properties:
  Formula: C22H21N5O3
  Exact mass: 403.1644
  Mol weight: 403.43

Reactions:
  N1-Hydroxy-roquefortine C + [Reduced NADPH---hemoprotein reductase] + Oxygen <=> Roquefortine L + [Oxidized NADPH---hemoprotein reductase] + 2 H2O (R12445, EC 1.14.14.-)
  Roquefortine L + [Reduced NADPH---hemoprotein reductase] + Oxygen <=> Glandicoline B + [Oxidized NADPH---hemoprotein reductase] + H2O (R12446, EC 1.14.14.-)

Pathways:
  Staurosporine biosynthesis (map00404)
  Biosynthesis of secondary metabolites (map01110)

Cross-references:
  PubChem: 405226361
